Reaction: 2 an oxidized adrenodoxin (MNXM1195) + 3-dehydro-2-deoxyecdysone (MNXM6790) + H2O (WATER) = 2 H(+) (MNXM1) + 3-dehydro-2,22-dideoxyecdysone (MNXM6664) + O2 (MNXM735438) + 2 a reduced  adrenodoxin (MNXM804)
Mass and charge balanced.
Compounds:
- an oxidized adrenodoxin (MNXM1195; metacycM:Oxidized-adrenal-ferredoxins), Fe2S2*8, charge 2, SMILES [*][*][Fe+3]1([*][*])[S-2][Fe+3]([*][*])([*][*])[S-2]1
- 3-dehydro-2-deoxyecdysone (MNXM6790; chebi:80532), C27H42O5, charge 0, SMILES C[C@H]([C@H](O)CCC(C)(C)O)[C@H]1CC[C@@]2(O)C3=CC(=O)[C@@H]4CC(=O)CC[C@]4(C)[C@H]3CC[C@]12C
- H2O (WATER; mnx:WATER), H2O, charge 0, SMILES [H]O[H]
- H(+) (MNXM1; mnx:PROTON), H, charge 1, SMILES [H+]
- 3-dehydro-2,22-dideoxyecdysone (MNXM6664; chebi:80533), C27H42O4, charge 0, SMILES C[C@H](CCCC(C)(C)O)[C@H]1CC[C@@]2(O)C3=CC(=O)[C@@H]4CC(=O)CC[C@]4(C)[C@H]3CC[C@]12C
- O2 (MNXM735438; chebi:15379), O2, charge 0, SMILES O=O
- a reduced  adrenodoxin (MNXM804; metacycM:Reduced-adrenal-ferredoxins), Fe2S2*8, charge 1, SMILES [*][*][Fe+2]1([*][*])[S-2][Fe+3]([*][*])([*][*])[S-2]1

The same reaction in each source database:
- MetaCyc: 3-dehydro-2,22-dideoxyecdysone + 2 a reduced  adrenodoxin + dioxygen + 2 H+ => 3-dehydro-2-deoxyecdysone + 2 an oxidized adrenodoxin + H2O
- ModelSEED: O2 + 2 H+ + 2,22-Dideoxy-3-dehydroecdysone + 2 Reduced-adrenal-ferredoxins = H2O + 3-Dehydro-2-deoxyecdysone + 2 Oxidized-adrenal-ferredoxins

Names: 3-dehydro-2,22-deoxyecdysone 22-hydroxylase
EC numbers: 1.14.15.M6
Source identifiers: MetaCyc RXN-14681, ModelSEED rxn44146
MetaNetX MNXR118852
